Type: synthetic organic

Targets:
B1 receptor [BDKRB1] (antagonist; pIC50 8.5; human; PMID 17243660)
B1 receptor [Bdkrb1] (antagonist; pIC50 8.3-8.5; rat; PMID 17243660)

Ligand: chroman 28